Reaction: beta-D-glucose 6-phosphate + glycerol = beta-D-glucose + sn-glycerol 3-phosphate
Mass and charge balanced.
Compounds:
- beta-D-glucose 6-phosphate (MNXM1105856; chebi:58247), C6H11O9P, charge -2, SMILES O=P([O-])([O-])OC[C@H]1O[C@@H](O)[C@H](O)[C@@H](O)[C@@H]1O
- glycerol (MNXM89612; chebi:17754), C3H8O3, charge 0, SMILES OCC(O)CO
- beta-D-glucose (MNXM1364060; chebi:15903), C6H12O6, charge 0, SMILES OC[C@H]1O[C@@H](O)[C@H](O)[C@@H](O)[C@@H]1O
- sn-glycerol 3-phosphate (MNXM66; chebi:57597), C3H7O6P, charge -2, SMILES O=P([O-])([O-])OC[C@H](O)CO

The same reaction in each source database:
- ModelSEED: Glycerol-3-phosphate + beta-D-Glucose = Glycerol + beta-D-Glucose 6-phosphate

Names: sn-Glycerol-3-phosphate:D-glucose 6-phosphotransferase; R00850; glycerol-3-phosphate-glucose phosphotransferase; sn-glycerol-3-phosphate:D-glucose 6-phosphotransferase; glycerol-3-phosphate--glucose phosphotransferase
EC numbers: 2.7.1.142 (glycerol-3-phosphate--glucose phosphotransferase)
Source identifiers: ModelSEED rxn15080
MetaNetX MNXR173125
